EC 3.4.21.84: limulus clotting factor C (BRENDA)
Reaction: Selective cleavage of -Arg103-/-Ser- and -Ile124-/-Ile- bonds in limulus clotting factor B to form factor _overbar_B_. Cleavage of -Pro-Arg-/- bonds in synthetic substrates
Class: Hydrolases > Acting on peptide bonds (peptidases) > Serine endopeptidases
Synonyms: Factor C, Limulus factor C, CrFC, IscW_ISCW002489

Tokunaga, F.; Nakajima, H.; Iwanaga, S. Further studies on lipopolysaccharide-sensitive serine protease zymogen (factor C): its isolation from Limulus polyphemus hemocytes and identification as an intracellular zymogen activated by alpha-chymotrypsin, not by trypsin (1991), J. Biochem., 109, 150-157.
Organisms: Limulus polyphemus, Tachypleus tridentatus
Natural substrates and products: factor C is an initiator in the hemolymph coagulation system of horseshoe crab (Limulus polyphemus, Tachypleus tridentatus) [Limulus polyphemus, Tachypleus tridentatus]
Substrates and products: alpha-thrombin like specificity towards synthetic tripeptide substrates [Limulus polyphemus, Tachypleus tridentatus]; N-tert-Butoxycarbonyl-Asp(O-benzyl)-Pro-Arg 4-methylcoumarin 7-amide + H2O -> ? [Limulus polyphemus, Tachypleus tridentatus]; N-tert-Butoxycarbonyl-Val-Pro-Arg 4-nitroanilide + H2O -> ? [Limulus polyphemus, Tachypleus tridentatus]; tert-butoxycarbonyl-Ala-Pro-Arg-7-amido-4-methylcoumarin + H2O -> tert-butoxycarbonyl-Ala-Pro-Arg + 7-amino-4-methylcoumarin [Tachypleus tridentatus]; tert-butoxycarbonyl-Asp(O-benzyl)-Ala-Arg 4-methylcoumarin 7-amide + H2O -> ? [Limulus polyphemus, Tachypleus tridentatus]; tert-butoxycarbonyl-Asp(O-benzyl)-Pro-Arg-7-amido-4-methylcoumarin + H2O -> tert-butoxycarbonyl-Asp(O-benzyl)-Pro-Arg + 7-amino-4-methylcoumarin [Tachypleus tridentatus]; tert-butoxycarbonyl-Asp-Pro-Arg 4-methylcoumarin 7-amide + H2O -> ? [Limulus polyphemus, Tachypleus tridentatus]; tert-butoxycarbonyl-Gln-Pro-Arg 4-methylcoumarin 7-amide + H2O -> ? [Limulus polyphemus, Tachypleus tridentatus]; tert-butoxycarbonyl-Glu(O-benzyl)-Gly-Arg 4-methylcoumarin 7-amide + H2O -> ? [Limulus polyphemus, Tachypleus tridentatus]; tert-butoxycarbonyl-Gly-Ala-Arg-4-methylcoumarin 7-amide + H2O -> ? [Limulus polyphemus, Tachypleus tridentatus]; tert-butoxycarbonyl-Gly-Pro-Arg 4-methylcoumarin 7-amide + H2O -> ? [Limulus polyphemus, Tachypleus tridentatus]; tert-butoxycarbonyl-Ile-Gly-Arg 4-methylcoumarin 7-amide + H2O -> ? [Limulus polyphemus, Tachypleus tridentatus]; Tert-Butoxycarbonyl-Lys(benzyloxycarbonyl)-Gly-Arg-4-methylcoumarin 7-amide + H2O -> ? [Limulus polyphemus, Tachypleus tridentatus]; Tert-Butoxycarbonyl-Lys-Gly-Arg 4-methylcoumaryl 7-amide + H2O -> ? [Limulus polyphemus, Tachypleus tridentatus]; Tert-Butoxycarbonyl-Met-Ala-Arg 4-methylcoumarin 7-amide + H2O -> ? [Limulus polyphemus, Tachypleus tridentatus]; Tert-Butoxycarbonyl-Ser(O-benzyl)-Ala-Arg 4-methylcoumarin 7-amide + H2O -> ? [Limulus polyphemus, Tachypleus tridentatus]; Tert-Butoxycarbonyl-Val-Gly-Arg 4-methylcoumarin 7-amide + H2O -> ? [Limulus polyphemus, Tachypleus tridentatus]; Tert-Butoxycarbonyl-Val-Pro-Arg 4-methylcoumarin 7-amide + H2O -> ? [Limulus polyphemus, Tachypleus tridentatus]
Activators (+): the zymogen factor C shows autocatalytic activation in presence of bacterial lipopolysaccharide [Limulus polyphemus, Tachypleus tridentatus]
Inhibitors (-): D-Phe-Pro-Arg chloromethyl ketone [Limulus polyphemus, Tachypleus tridentatus]; DFP [Limulus polyphemus, Tachypleus tridentatus]; leupeptin (weak) [Limulus polyphemus, Tachypleus tridentatus]
KM: 0.026 mM for tert-butoxycarbonyl-Asp(O-benzyl)-Pro-Arg-7-amido-4-methylcoumarin [Tachypleus tridentatus]; 0.039 mM for Tert-Butoxycarbonyl-Asp(O-benzyl)-Ala-Arg 4-methylcoumarin 7-amide [Tachypleus tridentatus]; 0.045 mM for tert-butoxycarbonyl-Lys(benzyloxycarbonyl)-Gly-Arg 4-methylcoumarin 7-amide [Tachypleus tridentatus]; 0.054 mM for N-tert-Butoxycarbonyl-Val-Pro-Arg 4-nitroanilide [Tachypleus tridentatus]; 0.066 mM for Tert-Butoxycarbonyl-Gln-Pro-Arg 4-methylcoumarin 7-amide [Tachypleus tridentatus]; 0.088 mM for Tert-Butoxycarbonyl-Met-Ala-Arg 4-methylcoumarin 7-amide [Tachypleus tridentatus]; 0.114 mM for Tert-Butoxycarbonyl-Val-Pro-Arg 4-methylcoumarin 7-amide [Tachypleus tridentatus]; 0.19 mM for tert-butoxycarbonyl-Ala-Pro-Arg-7-amido-4-methylcoumarin [Tachypleus tridentatus]
kcat: 10 s-1 for tert-butoxycarbonyl-Lys(benzyloxycarbonyl)-Gly-Arg 4-methylcoumarin 7-amide [Tachypleus tridentatus]; 18 s-1 for Tert-Butoxycarbonyl-Asp(O-benzyl)-Ala-Arg 4-methylcoumarin 7-amide [Tachypleus tridentatus]; 27 s-1 for Tert-Butoxycarbonyl-Met-Ala-Arg 4-methylcoumarin 7-amide [Tachypleus tridentatus]; 34 s-1 for Tert-Butoxycarbonyl-Gln-Pro-Arg 4-methylcoumarin 7-amide [Tachypleus tridentatus]; 48 s-1 for Tert-Butoxycarbonyl-Val-Pro-Arg 4-methylcoumarin 7-amide [Tachypleus tridentatus]; 72 s-1 for tert-butoxycarbonyl-Ala-Pro-Arg-7-amido-4-methylcoumarin [Tachypleus tridentatus]; 75 s-1 for tert-butoxycarbonyl-Asp(O-benzyl)-Pro-Arg-7-amido-4-methylcoumarin [Tachypleus tridentatus]; 391 s-1 for N-tert-Butoxycarbonyl-Val-Pro-Arg 4-nitroanilide [Tachypleus tridentatus]
Localisation: intracellular [Limulus polyphemus, Tachypleus tridentatus]
Source tissue: hemocyte [Limulus polyphemus, Tachypleus tridentatus]
Subunits: x * 123000, Limulus polyphemus, SDS-PAGE under nonreducing conditions [Limulus polyphemus]; x * 80000 + x * 43000, Limulus polyphemus, SDS-PAGE after reduction with 2-mercaptoethanol [Limulus polyphemus]
Molecular weight: 43000 Da (x * 80000 + x * 43000, Limulus polyphemus, SDS-PAGE after reduction with 2-mercaptoethanol) [Limulus polyphemus]; 80000 Da (x * 80000 + x * 43000, Limulus polyphemus, SDS-PAGE after reduction with 2-mercaptoethanol) [Limulus polyphemus]; 123000 Da (x * 123000, Limulus polyphemus, SDS-PAGE under nonreducing conditions) [Limulus polyphemus]

Nakamura, T.; Morita, T.; Iwanaga, S. Lipopolysaccharide-sensitive serine-protease zymogen (factor C) found in Limulus hemocytes. Isolation and characterization (1986), Eur. J. Biochem., 154, 511-521.
Organisms: Limulus polyphemus, Tachypleus sp.
Natural substrates and products: factor C is essential for the endotoxin-mediated coagulation system [Tachypleus sp.]
Substrates and products: N-tert-Butoxycarbonyl-Leu-Gly-Arg 4-nitroanilide + H2O -> ? [Tachypleus sp.]; N-tert-Butoxycarbonyl-Thr-Ser-Arg 4-nitroanilide + H2O -> ? [Tachypleus sp.]; N-tert-Butoxycarbonyl-Val-Pro-Arg 4-nitroanilide + H2O -> ? [Limulus polyphemus, Tachypleus sp.]; tert-butoxycarbonyl-Asp-Pro-Arg 4-methylcoumarin 7-amide + H2O -> ? [Limulus polyphemus, Tachypleus sp.]; tert-butoxycarbonyl-Glu(O-benzyl)-Gly-Arg 4-methylcoumarin 7-amide + H2O -> ? [Limulus polyphemus, Tachypleus sp.]; Tert-Butoxycarbonyl-Val-Pro-Arg 4-methylcoumarin 7-amide + H2O -> ? [Limulus polyphemus, Tachypleus sp.]
Activators (+): the zymogen factor C shows autocatalytic activation in presence of bacterial lipopolysaccharide [Limulus polyphemus, Tachypleus sp.]
Inhibitors (-): antithrombin III [Tachypleus sp.]; benzamidine [Tachypleus sp.]
Post-translational modification: one enzyme molecule contains 24 residues of hexose and 31 residues of hexosamine [Tachypleus sp.]
Subunits: x * 80000 + x * 43000, Limulus polyphemus, SDS-PAGE after reduction with 2-mercaptoethanol [Limulus polyphemus, Tachypleus sp.]; upon activation cleavage of the light chain occurs resulting in the accumulation of two new fragments of MW 34000 and 8500 on reduced SDS-PAGE [Limulus polyphemus, Tachypleus sp.]
Molecular weight: 43000 Da (x * 80000 + x * 43000, Limulus polyphemus, SDS-PAGE after reduction with 2-mercaptoethanol) [Limulus polyphemus, Tachypleus sp.]; 80000 Da (x * 80000 + x * 43000, Limulus polyphemus, SDS-PAGE after reduction with 2-mercaptoethanol) [Limulus polyphemus, Tachypleus sp.]

Muta, T.; Miyata, T.; Misumi, Y.; Tokunaga, F.; Nakamura, T.; Toh, Y.; Ikehara, Y.; Iwanaga, S. Limulus factor C. An endotoxin-sensitive serine protease zymogen with a mosaic structure of complement-like, epidermal growth factor-like, and lectin-like domains (1991), J. Biol. Chem., 266, 6554-6561.
Organisms: Limulus sp.
Source tissue: hemolymph
Cloning: of the zymogen factor C

Wang, L.; Ho, B.; Ding, J.L. Transciptional regulation of limulus factor C (2003), J. Biol. Chem., 278, 49428-49437.
Organisms: Carcinoscorpius rotundicauda
Protein: Q26422 (horseshoe crab)
Natural substrates and products: lipopolysaccharide + H2O -> ? (binds a pathogen-associated LPS molecule to trigger a blood coagulation cascade); blood coagulation cascade, which combines the function of hemostasis with immune response gainst gram-negative bacteria, besides blood coagulation and removal of endotoxin CrFC may be involved in cell signaling and protein-protein interaction
Activators (+): lipopolysaccharide
Cloning: CrFC gene, in vitro studies in Drosophila sp. cell lines using factor C promoter-reporter chimera DNA constructs
Names used: CrFC; Limulus factor C

Alwis, K.U.; Milton, D.K. Recombinant factor C assay for measuring endotoxin in house dust: comparison with LAL, and (1->3)-beta-D-glucans (2006), Am. J. Ind. Med., 49, 296-300.
Organisms: Limulus sp.
Protein: recombinant
Application: analysis (recombinant factor C assay for measuring endotoxin in house dust: comparison with LAL, and (1->3)-beta-D-glucans. In the Limulus amebocyte lysate assay endotoxin is detected through a reaction cascade, initiated by the binding of endotoxins to Factor C. The advantage of an assay using the genetically engineered factor Cbar in measuring endotoxins is that recombinant factor Cbar does not contain factor G that can produce interference from (1->3)-beta-D-glucans)

Kawabata, S.; Muta, T.; Iwanaga, S. Limulus coagulation factor C (2004), Handbook of proteolytic enzymes (Barrett, A. J. , Rawlings, N. D. , Woessner, J. F. , eds. ) Academic Press, 2nd. ed., 1740-1742.
Organisms: Tachypleus sp.
Natural substrates and products: Limulus clotting factor B -> Limulus clotting factor Bbar (active factor Cbar selectively cleaves the Arg103-/-Ser104 and Ile124-/-Ile125 bonds in proenzyme factor B to form factor Bbar, which then activates proclotting enzyme to clotting enzyme. The resulting clotting enzyme acts on coagulogen, causing the formation of an insoluble coagulin gel)
Substrates and products: Limulus clotting factor B -> Limulus clotting factor Bbar (active factor Cbar selectively cleaves the Arg103-/-Ser104 and Ile124-/-Ile125 bonds in proenzyme factor B to form factor Bbar, which then activates proclotting enzyme to clotting enzyme. The resulting clotting enzyme acts on coagulogen, causing the formation of an insiluble coagulin gel)
Inhibitors (-): antithrombin III; benzamidine (above 20 mM); DFP; leupeptin (above 0.2 mM); LICI-1 (the serpin specifically inhibits factor Cbar); no inhibition by alpha2-plasmin inhibitor
Post-translational modification: proteolytic modification (the proenzyme Limulus coagulation factor C is autocatalytically converted to its active form, factor Cbar)

Urbanova, V.; Hartmann, D.; Grunclova, L.; Sima, R.; Flemming, T.; Hajdusek, O.; Kopacek, P. IrFC - an Ixodes ricinus injury-responsive molecule related to Limulus Factor C (2014), Dev. Comp. Immunol., 46, 439-447.
Organisms: Ixodes ricinus
Function: physiological function (RNAi silencing results in a significant reduction in phagocytic activity of tick hemocytes against the Gram-negative bacteria Chryseobacterium indologenes and Escherichia coli, but not against the yeast, Candida albicans)
Expression: up-regulated (mRNA levels were markedly increased upon injection of sterile saline or in response to injury)
Source tissue: hemocyte (in tissues dissected from adult females, the mRNA is present mainly in tick hemocytes); enzyme mRNA is expressed in all stages including eggs
Names used: IscW_ISCW002489

Wang, C.; Nelson, T.; Chen, D.; Ellis, J.C.; Abbott, N.L. Understanding lipopolysaccharide aggregation and its influence on activation of Factor C (2019), J. Colloid Interface Sci., 552, 540-553 .
Organisms: Limulus polyphemus
Natural substrates and products: pro-factor B + H2O -> factor B + ? (activation)
Activators (+): lipopolysaccharide (Escherichia coli serotype O55:B5 lipopolysaccharide (LPS) is used with a potency of 10 EU/ng, structure analysis, reconstitution of lyophilized LPS into solution. Factor C is activated through lipopolysaccharide. The state of aggregation of LPS impacts factor C activation, particularly in the presence of select salts and non-ionic surfactants that are commonly incorporated into pharmaceutical formulations. Analysis of aggregation status of LPS in aqueous solution using angle-dependent static and dynamic light scattering with and without chelating salts and polysorbate surfactants, and its correlation with activation of factor C, overview. Modulating effects of salts and surfactants on activation of factor C is associated with changes in the LPS aggregation)
Function: metabolism (factor C is involved in the LPS reactive coagulation cascade system in the Limulus horseshoe crab that results in the formation of a coagulin gel); physiological function (Factor C activates factor B in the clotting cascade in Limulus polyphemus)
Source tissue: amoebocyte
Names used: Factor C

Abate, W.; Sattar, A.A.; Liu, J.; Conway, M.E.; Jackson, S.K. Evaluation of recombinant factor C assay for the detection of divergent lipopolysaccharide structural species and comparison with Limulus amebocyte lysate-based assays and a human monocyte activity assay (2017), J. Med. Microbiol., 66, 888-897 .
Organisms: Limulus polyphemus
Natural substrates and products: pro-factor B + H2O -> factor B + ? (activation)
Activators (+): lipopolysaccharide (factor C activation through lipopolysaccharide assay. Detection of various LPS structural species by rFC-based assay. Several bacterial species are used as sources for endotoxin/lipopolysaccharide, overview. Highest activity is obtained with Escherichia coli LPS O111:B4 and J5, lowest activity with LPS from Francisella tularensis or Salmonella lipid A. Induction of interleukin IL-6 by various LPS structural species)
Function: metabolism (the enzyme is part of the clotting cascade of Limulus polyphemus. Factor C, the first component of the cascade, is a serine protease that is activated by endotoxin binding. The cascade, initiated by lipopolysaccharide, culminates in the activation of the pro-clotting enzyme to its active form, the clotting enzyme, which in turn acts on coagulogen to convert it into the coagulin clot); physiological function (Factor C activates factor B in the clotting cascade in Limulus polyphemus)
Source tissue: amoebocyte
Names used: Factor C